Organism: Homo sapiens
Source: DisGeNet, disease

Members (122):
1. AHI1, AKT3, ALMS1, ALX3, ALX4, ARL6, ARMC8, B9D1, B9D2, BBS1, BBS10, BBS12, BBS2, BBS4, BBS5, BBS7, BBS9, BHLHA9, BMP4, C2CD3, CC2D2A, CCND2, CD96, CENPF, CEP120, CEP164, CEP290, CEP41, CILK1, CKAP2L, CSPP1, DDX59, DYNC2H1, DYNC2I1, DYNC2I2, DYNC2LI1, DYNLT2B, EBP, EVC, EVC2, FGF10, FGFR1, FGFR2, FGFR3, FRAS1, FREM2, GDF5, GLI2, GLI3, GPC3
2. GRIP1, HNRNPK, HOXA13, HOXD13, HYLS1, IFT140, IFT172, IFT27, IFT43, IFT52, IFT80, IFT88, INPP5E, KIAA0586, KIF3A, KIF7, LBR, LMBR1, LRP4, LZTFL1, MBTPS2, MEGF8, MIPOL1, MKKS, MKS1, NEK1, NPHP3, OFD1, PDE6D, PIK3CA, PIK3R2, PITX1, PNPLA6, PORCN, PROM1, PTEN, RAB23, RBM10, RPGRIP1L, SALL1, SALL4, SC5D, SDCCAG8, SHH, SMO, SMOC1, SPINT2, TBX22, TBX3, TBX5
3. TCTN2, TCTN3, TFAP2A, TFAP2B, TMEM138, TMEM216, TMEM231, TMEM237, TMEM67, TRAF3IP1, TRIM32, TTC21B, TTC8, TWIST1, UBE3B, USP9X, WDPCP, WDR19, WDR35, WNT7A, ZNF141, ZSWIM6

Category: Polydactyly